MiR-873-5p: A Potential Molecular Marker for Cancer Diagnosis and Prognosis
MiR-873-5p: A Potential Molecular Marker for Cancer Diagnosis and Prognosis. Yuhao Zou, et al. Front Oncol. 2021;11:743701. PMC8523946, F3

miR-873-5p related signaling pathways in cancer. miR-873-5p can influence cancer development by participating in the PIK3/AKT/mTOR, Wnt/β-Catenin, NF-κβ, MEK/ERK signaling pathways. Blue, signaling pathway; Orange, target gene; Red, miR-873-5p.

Candidate Homo sapiens genes, from OCR of the figure and alias matching: KRAS, TUSC3, PLEK2, GRB2, NDFIP1, PTEN, MTOR, STRN4, ELK1, MMP9, MMP1, CXCL16, CTNNB1, TNF, TRAF2, JMJD8, TRAF5, TAB1, HOXA9, STRA6, APC, GSK3B
